Disease: Palmoplantar hyperkeratosis with squamous cell carcinoma of skin and sex reversal
KEGG disease H02318
Category: Reproductive system disease

Palmoplantar hyperkeratosis with squamous cell carcinoma of skin and sex reversal (PPK-SCC) is a form of 46,XX disorder of sex development. It is a rare autosomal recessive disorder caused due to biallelic loss of function mutations in RSPO1 gene. RSPO1 is one of the most important genes controlling female gonadal differentiation.

Genes
- RSPO1 (R-spondin 1)

Pathways
- Wnt signaling pathway (hsa04310)

Parent group
- 46,XX testicular disorder of sex development

Classification
- Human diseases in ICD-11 classification > 14 Diseases of the skin > Skin disorders involving specific cutaneous structures > Disorders of the epidermis and epidermal appendages > Disorders of epidermal keratinisation > ED55  Palmoplantar keratodermas
- Human diseases in ICD-11 classification > 20 Developmental anomalies > Multiple developmental anomalies or syndromes > LD2A  Malformative disorders of sex development

Cross-references
- ICD-11: ED55 LD2A.Y
- MeSH: C567165
- OMIM: 610644

References
- Parma P et al. R-spondin1 is essential in sex determination, skin differentiation and malignancy. Nat Genet 38:1304-9 (2006) doi:10.1038/ng1907
- Tallapaka K et al. Novel RSPO1 mutation causing 46,XX testicular disorder of sex development with palmoplantar keratoderma: A review of literature and expansion of clinical phenotype. Am J Med Genet A 176:1006-1010 (2018) doi:10.1002/ajmg.a.38646
